D-Glucose 1-phosphate = D-Glucose 6-phosphate ( Glycolysis and Gluconeogenesis )

Organism: Homo sapiens
Source: INOH (Pathway Commons 12) MI0035758

Steps:

Step 1: Isomerization
Reaction: D-Glucose 6-phosphate <=> D-Glucose 1-phosphate
Location: cell
Enzyme or catalyst: PGM1
Where:
  D-Glucose 6-phosphate = D-glucopyranose 6-phosphate
  D-Glucose 1-phosphate = alpha-D-glucose 1-phosphate
Follows, from another pathway: D-Glucose 6-phosphate = D-Fructose 6-phosphate ( Glycolysis and Gluconeogenesis )

Participating genes (1): PGM1